PTMS: pathway-derived functional interactions
Reactome functional interaction network. Organism: Homo sapiens.

- PTMS is acted on by [expression control] SRF.